A KEGG ortholog group

Pathways:
* Biosynthesis of siderophore group nonribosomal peptides (map01053)

Functional classification:
* KEGG Orthology (KO) > Brite Hierarchies > Protein families: metabolism > Lipid biosynthesis proteins
* KEGG Orthology (KO) > Brite Hierarchies > Protein families: metabolism > Polyketide biosynthesis proteins
* Lipid biosynthesis proteins > Polyketide synthase > Modular PKS
* Polyketide biosynthesis proteins > Nonribosomal peptide synthetase (NRPS) > Nonlinear NRPS > Yersiniabactin synthetase

The ortholog described above: yersiniabactin nonribosomal peptide/polyketide synthase
KEGG ortholog K04786
Symbol: irp1, HMWP1

References:
* Gehring AM et al. Iron acquisition in plague: modular logic in enzymatic biogenesis of yersiniabactin by Yersinia pestis. Chem Biol 5:573-86 (1998) PMID:9818149
